MNXR169686: reaction in the MetaNetX namespace

Reaction: L-leucine + (5Z,8Z,11Z,14Z)-eicosatetraenoate = N-(5Z,8Z,11Z,14Z-eicosatetraenoyl)-L-leucine + H2O
Mass and charge balanced.

The same reaction in each source database:
- Rhea 51444: L-leucine + (5Z,8Z,11Z,14Z)-eicosatetraenoate = N-(5Z,8Z,11Z,14Z-eicosatetraenoyl)-L-leucine + H2O
